Data on one enzyme class from the literature (BRENDA)
Reaction: a 16alpha-hydroxysteroid + NAD(P)+ = a 16-oxosteroid + NAD(P)H + H+

Substrates and products:
- 16-ketotestosterone + NAD(P)H <=> 16alpha-hydroxytestosterone + NAD(P)+; Rattus sp. [Meigs 1966]
- 16-oxo-17beta-estradiol + NADH + H+ <=> 16alpha-hydroxy-17beta-estradiol + NAD+; Rattus sp. [Meigs 1966]
- 17alpha-estradiol-16-one + NAD(P)H <=> 16alpha-hydroxy-17alpha-estradiol + NAD(P)+ (best substrate tested, changing configuration or oxidation state of the neighboring oxygen substituent at C-17 increases the rate of reduction); Rattus sp. [Meigs 1966]
- 17beta-estradiol-16-one + NAD(P)H <=> 16alpha-hydroxy-17beta-estradiol + NAD(P)+; Rattus sp., Homo sapiens [Meigs 1966, Preumont 1975]
- 3-hydroxy-estra-1,3,5(10)-triene-16,17-dione + NAD(P)H + H+ <=> 3,16alpha-dihydroxy-estra-1,3,5(10)-triene-17-one + NAD(P)+; Rattus sp. [Meigs 1966]
- 3beta,17beta-dihydroxy-androst-5-en-16-one + NAD(P)H -> 3beta,16alpha,17beta-trihydroxyandrost-5-ene + NAD(P)+ (low activity); Rattus sp. [Meigs 1966]
- estra-1,3,5(10)-triene-3,16beta,17beta-triol + NAD(P)+ -> estra-1,3,5(10)-triene-3,17beta-diol-16-one + NAD(P)H; Rattus sp. [Meigs 1966]
- estra-1,3,5(10)triene-3,17-beta-diol-16-one + NAD(P)H <=> estra-1,3,5(10)triene-3,16alpha,17-triol + NAD(P)+ (low activity); Rattus sp. [Meigs 1966]

Cofactors:
- NADH (40% lower reaction rate than NADPH); Rattus sp. [Meigs 1966]
- NADPH (40% greater reaction rate than NADH); Rattus sp. [Meigs 1966]

Inhibitors (-):
- 1,10-phenanthroline (complete inhibition at 0.1 mM); Rattus sp. [Meigs 1966]
- 2,2'-bipyridine (19% inhibition at 0.1 mM); Rattus sp. [Meigs 1966]
- 2-Iodoacetamide (86% inhibition at 1 mM); Rattus sp. [Meigs 1966]
- 8-hydroxy-5-quinolinesulfonate (89% inhibition at 1 mM); Rattus sp. [Meigs 1966]
- Ag+ (78% inhibition at 0.01 mM); Rattus sp. [Meigs 1966]
- Cu2+ (98% inhibition at 0.01 mM); Rattus sp. [Meigs 1966]
- EDTA (97% inhibition at 0.01 mM); Rattus sp. [Meigs 1966]
- N-ethylmaleimide (94% inhibition at 0.1 mM); Rattus sp. [Meigs 1966]
- o-Iodosobenzoate (complete inhibition at 0.1 mM); Rattus sp. [Meigs 1966]
- p-hydroxymercuribenzoate (complete inhibition at 0.01 mM); Rattus sp. [Meigs 1966]
- Zn2+ (84% inhibition at 0.1 mM); Rattus sp. [Meigs 1966]

KM:
- 0.041 mM for NADPH; Rattus sp. [Meigs 1966]
- 0.07 mM for 17alpha-estradiol-16-one; Rattus sp. [Meigs 1966]
- 0.083 mM for NADH; Rattus sp. [Meigs 1966]
- 0.089 mM for 17beta-estradiol-16-one; Rattus sp. [Meigs 1966]
- 0.28 mM for 16-ketotestosterone; Rattus sp. [Meigs 1966]

Source tissue:
- kidney (inducible by estrogen administration); Rattus sp. [Meigs 1966]
- placenta; Homo sapiens [Preumont 1975]

pH optimum:
- 6.1-6.2; Rattus sp. [Meigs 1966]

Stability:
- extremely unstable, glycerol partially protects against inactivation; Rattus sp. [Meigs 1966]

Purification:
- partial; Rattus sp. [Meigs 1966]

Enzyme: EC 1.1.1.147: 16alpha-hydroxysteroid dehydrogenase.
Class: Oxidoreductases > Acting on the CH-OH group of donors > With NAD+ or NADP+ as acceptor
Synonyms: 16alpha-hydroxy steroid dehydrogenase
Protein:
- Rattus sp., Homo sapiens [Meigs 1966, Preumont 1975]

References:
[Meigs 1966] Meigs, R.A.; Ryan, K.J. 16alpha-Hydroxysteroid dehydrogenase of rat kidney. Purification, assay, and properties (1966), J. Biol. Chem., 241, 4011-4015.
[Preumont 1975] Preumont, P.; Smuk, M. 16-Dehydrogenase in human placenta (1975), Acta Endocrinol., 78, 760-765.